D-allose + L-lysyl-[protein] = N(6)-(D-psicosyl)-L-lysyl-[protein] + H2O
Rhea reaction RHEA:18961

Left side:
- D-allose [aldehydo-D-allose]: CHEBI:40822; formula C6H12O6, charge 0; SMILES O=C[C@H](O)[C@H](O)[C@H](O)[C@H](O)CO
- L-lysyl-[protein]: GENERIC:9752; reactive part L-lysine residue (CHEBI:29969)
Right side:
- N(6)-(D-psicosyl)-L-lysyl-[protein]: GENERIC:15796; reactive part N(6)-(D-psicosyl)-L-lysine residue (CHEBI:144621)
- H2O [water]: CHEBI:15377; formula H2O, charge 0; SMILES O
Reaction SMILES (left to right): [H]C(=O)[C@H](O)[C@H](O)[C@H](O)[C@H](O)CO.*N[C@@H](CCCC[NH3+])C(*)=O>>*N[C@@H](CCCC[NH2+]CC(=O)[C@H](O)[C@H](O)[C@H](O)CO)C(*)=O.[H]O[H]
Status: approved, chemically balanced.
Comment: This reaction is a spontaneous Maillard reaction.

Literature: PMID:14633848, PMID:15137908
